# elongation of very long chain fatty acids protein 1
KEGG ortholog K10247
Symbol: ELOVL1
EC: 2.3.1.199

## Reactions catalysed
Malonyl-CoA + Acyl-CoA <=> 3-Oxoacyl-CoA + CoA + CO2 (R09419)
Very-long-chain acyl-CoA + Malonyl-CoA <=> Very-long-chain 3-oxoacyl-CoA + CO2 + CoA (R10825)

## Pathways
Fatty acid elongation (map00062)
Biosynthesis of unsaturated fatty acids (map01040)
Metabolic pathways (map01100)
Biosynthesis of secondary metabolites (map01110)
Fatty acid metabolism (map01212)
Cornified envelope formation (map04382)

## Modules
Fatty acid elongation in endoplasmic reticulum (M00415)

## Diseases
Ichthyotic keratoderma, spasticity, hypomyelination, and dysmorphic facial features (H02675)

## Functional classification
KEGG Orthology (KO) > Brite Hierarchies > Protein families: metabolism > Lipid biosynthesis proteins
Enzymes > 2. Transferases > 2.3  Acyltransferases > 2.3.1  Transferring groups other than aminoacyl groups > 2.3.1.199  very-long-chain 3-oxoacyl-CoA synthase
Lipid biosynthesis proteins > Elongase > PUFA

## Genes in model organisms
Homo sapiens (human): ELOVL1
Mus musculus (house mouse): Elovl1
Rattus norvegicus (rat): Elovl1
Danio rerio (zebrafish): elovl1b, elovl1a

## Cross-references
GO: 0009922

## References
Tvrdik P et al. Role of a new mammalian gene family in the biosynthesis of very long chain fatty acids and sphingolipids. J Cell Biol 149:707-18 (2000) doi:10.1083/jcb.149.3.707
Ohno Y et al. ELOVL1 production of C24 acyl-CoAs is linked to C24 sphingolipid synthesis. Proc Natl Acad Sci U S A 107:18439-44 (2010) doi:10.1073/pnas.1005572107
